A glycan

Properties:
Mass: 527.5 (Cer)
Composition: (Gal)1 (Glc)1 (GlcNAc)1 (Cer)1

Pathways:
Glycosphingolipid biosynthesis - lacto and neolacto series (map00601)
Metabolic pathways (map01100)

Modules:
Glycosphingolipid biosynthesis, lacto-series, LacCer => Lc4Cer (M00070)
Glycosphingolipid biosynthesis, neolacto-series, LacCer => nLc4Cer (M00071)

Classification:
Lipids > SP  Sphingolipids > SP05 Neutral glycosphingolipids > SP0504 Galbeta1-3GlcNAcbeta1-3Galbeta1-4Glc- (Lacto series)
Cancer-associated carbohydrates [br08441.html] > Glycosphingolipid

The glycan described above: Lc3Cer
KEGG glycan G00036
Also called: (Gal)1 (Glc)1 (GlcNAc)1 (Cer)1

Comment:
Same as: C04845
